Equilenin
KEGG compound C14303
Also called: 3-Hydroxyestra-1,3,5(10),6,8-pentaen-17-one

Properties:
* Formula: C18H18O2
* Exact mass: 266.1307
* Mol weight: 266.33

Classification:
* Compounds with biological roles > Steroids > 18-Carbon atoms > Estrane derivatives
* Lipids > ST  Sterol lipids > ST02 Steroids > ST0201 C18 steroids (estrogens) and derivatives

Cross-references:
* CAS: 517-09-9
* PubChem: 17395303
* LIPIDMAPS: LMST02010007
* PDB-CCD: EQU[PDBj]
* NIKKAJI: J6.326F
